MNXR150956: reaction in the MetaNetX namespace

Reaction: oleanolate + an oxidized flavin + H2O = a reduced flavin + O2 + oleanolic aldehyde
Not balanced or not checked.
Compounds:
- oleanolate (MNXM20060; chebi:82828), C30H47O3, charge -1, SMILES CC1(C)CC[C@]2(C(=O)[O-])CC[C@]3(C)C(=CC[C@@H]4[C@@]5(C)CC[C@H](O)C(C)(C)[C@@H]5CC[C@]43C)[C@@H]2C1
- an oxidized flavin (MNXM729100; chebi:60531), C12H8N4O2*, charge -1, SMILES [*]N1C2=CC(C)=C(C)C=C2N=C2C(=O)[N-]C(=O)N=C21
- H2O (WATER; mnx:WATER), H2O, charge 0, SMILES [H]O[H]
- a reduced flavin (MNXM728238; chebi:62787), C12H11N4O2*, charge 0, SMILES [*]N1C2=CC(C)=C(C)C=C2NC2=C1NC(=O)NC2=O
- O2 (MNXM735438; chebi:15379), O2, charge 0, SMILES O=O
- oleanolic aldehyde (MNXM741754; chebi:82827), C30H48O2, charge 0, SMILES CC1(C)CC[C@]2(C=O)CC[C@]3(C)C(=CC[C@@H]4[C@@]5(C)CC[C@H](O)C(C)(C)[C@@H]5CC[C@]43C)[C@@H]2C1

The same reaction in each source database:
- MetaCyc RXN-13505: oleanolic aldehyde + a reduced [NADPH-hemoprotein reductase] + dioxygen => oleanolate + an oxidized [NADPH-hemoprotein reductase] + H2O + H+
